A KEGG ortholog group

Pathways:
* ABC transporters (map02010)
* Two-component system (map02020)

Functional classification:
* KEGG Orthology (KO) > Brite Hierarchies > Protein families: signaling and cellular processes > Transporters
* Enzymes > 7. Translocases > 7.4  Catalysing the translocation of amino acids and peptides > 7.4.2  Linked to the hydrolysis of a nucleoside triphosphate > 7.4.2.1  ABC-type polar-amino-acid transporter
* Transporters > ABC transporters, prokaryotic type > Phosphate and amino acid transporters > Glutamate/aspartate transporter

This ortholog is glutamate/aspartate transport system ATP-binding protein.
KEGG ortholog K10004
Symbol: gltL, aatP
EC: 7.4.2.1

Genes in model organisms:
* Escherichia coli K-12 MG1655: gltL
* Pseudomonas aeruginosa PAO1: PA1339

Cross-references:
* COG: COG1126
* GO: 0015424
* TC: 3.A.1.3.4 3.A.1.3.19 3.A.1.3.22

References:
* Walshaw DL et al. Distribution of a sub-class of bacterial ABC polar amino acid transporter and identification of an N-terminal region involved in solute specificity. FEBS Lett 414:397-401 (1997) PMID:9315727
* Willis RC and Furlong CE. Purification and properties of a periplasmic glutamate-aspartate binding protein from Escherichia coli K12 strain W3092. J Biol Chem 250:2574-80 (1975) PMID:1091635
